MNXR147000: primary_alcohol:NADP+ oxidoreductase

Reaction: an aldehyde + NADPH = NADP(+) + 1-Alcohol
Not balanced or not checked.
EC numbers: 1.1.1.2 (alcohol dehydrogenase (NADP(+))); 1.1.1.71 (alcohol dehydrogenase [NAD(P)(+)])

The same reaction in each source database:
- ModelSEED rxn05873 (primary_alcohol:NADP+ oxidoreductase; R00625): NADP + 1-Alcohol = NADPH + H+ + RCHO
